Ortholog: FKBP-type peptidyl-prolyl cis-trans isomerase FklB
KEGG ortholog K03773
Symbol: fklB
EC: 5.2.1.8

[Functional classification]
* KEGG Orthology (KO) > Brite Hierarchies > Protein families: genetic information processing > Chaperones and folding catalysts
* Enzymes > 5. Isomerases > 5.2  cis-trans-Isomerases > 5.2.1  cis-trans Isomerases (only sub-subclass identified to date) > 5.2.1.8  peptidylprolyl isomerase
* Chaperones and folding catalysts > Protein folding catalysts > Peptidyl prolyl isomerase > FKBP

[Genes in model organisms]
* Escherichia coli K-12 MG1655: fklB
* Pseudomonas aeruginosa PAO1: PA3262, fklB, PA5254

[Cross-references]
* COG: COG0545
* GO: 0003755

[References]
* Rahfeld JU et al. Isolation and amino acid sequence of a new 22-kDa FKBP-like peptidyl-prolyl cis/trans-isomerase of Escherichia coli. Similarity to Mip-like proteins of pathogenic bacteria. J Biol Chem 271:22130-8 (1996) PMID:8703024
